Organism: Saccharolobus islandicus (strain Y.G.57.14 / Yellowstone #1) (Sulfolobus islandicus)

Sub-pathway: S-adenosylmethioninamine from S-adenosyl-L-methionine
Step 1 of 1: S-adenosylmethionine decarboxylase proenzyme, gene speH (YG5714_1550), UniProt C3NES3, EC 4.1.1.50
  S-adenosyl-L-methionine + H(+) = S-adenosyl 3-(methylsulfanyl)propylamine + CO2 [RHEA:15981]
  Cofactors: pyruvate
  Evidence for the pathway: by sequence model

Pathway: S-adenosylmethioninamine biosynthesis (amine and polyamine biosynthesis) in Saccharolobus islandicus (strain Y.G.57.14 / Yellowstone #1) (Sulfolobus islandicus).
